Dronabinol (part 2 of 4)
Homo sapiens, Comparative Toxicogenomics Database, MeSH D013759

- [Dronabinol co-treated with ERBB2 protein co-treated with CNR2 protein] results in increased activity of GNAI3 protein (PMID 30733293)
- [Dronabinol co-treated with ERBB2 protein co-treated with CNR2 protein] results in increased activity of GNAZ protein (PMID 30733293)
- Dronabinol inhibits the reaction [3-(2-hydroxy-4-(1,1-dimethylheptyl)phenyl)-4-(3-hydroxypropyl)cyclohexanol binds to and results in increased activity of CNR2 protein] (PMID 27429655)
- Dronabinol inhibits the reaction [[3-(2-hydroxy-4-(1,1-dimethylheptyl)phenyl)-4-(3-hydroxypropyl)cyclohexanol binds to and results in increased activity of CNR2 protein] inhibits the reaction [Colforsin results in increased chemical synthesis of Cyclic AMP]] (PMID 27429655)
- Dronabinol inhibits the reaction [3-(2-hydroxy-4-(1,1-dimethylheptyl)phenyl)-4-(3-hydroxypropyl)cyclohexanol binds to CNR2 protein] (PMID 27527584, 28861508, 29113898)
- Dronabinol inhibits the reaction [Colforsin results in increased activity of CNR2 protein] (PMID 28861508)
- Dronabinol inhibits the reaction [ERBB2 protein binds to CNR2] (PMID 30733293)
- Dronabinol promotes the reaction [Guanosine 5'-O-(3-Thiotriphosphate) binds to CNR2 protein] (PMID 29549157)
- Pertussis Toxin inhibits the reaction [Dronabinol results in increased activity of CNR2 protein] (PMID 27421060)
- SR 144528 inhibits the reaction [Dronabinol inhibits the reaction [ERBB2 protein binds to CNR2 protein]] (PMID 30733293)
- COMT protein polymorphism results in increased susceptibility to Dronabinol (PMID 16936704)
- Dronabinol inhibits the reaction [1-Methyl-4-phenylpyridinium results in decreased expression of COX4I1 protein] (PMID 27366949)
- T 0070907 inhibits the reaction [Dronabinol inhibits the reaction [1-Methyl-4-phenylpyridinium results in decreased expression of COX4I1 protein]] (PMID 27366949)
- [Dronabinol results in decreased susceptibility to Potassium Chloride] which results in decreased expression of CPT2 mRNA (PMID 29691375)
- [Dronabinol co-treated with Cannabidiol] results in increased expression of CTH mRNA (PMID 26504004)
- Dronabinol promotes the reaction [N-((1R,2S)-2-hydroxy-1-hydroxymethyl-2-(2-tridecyl-1-cyclopropenyl)ethyl)octanamide results in increased expression of CTSB protein] (PMID 27635674)
- N-((1R,2S)-2-hydroxy-1-hydroxymethyl-2-(2-tridecyl-1-cyclopropenyl)ethyl)octanamide promotes the reaction [Dronabinol results in increased expression of CTSB protein] (PMID 27635674)
- [Dronabinol co-treated with Cannabidiol] inhibits the reaction [Lipopolysaccharides results in increased expression of CXCL10 mRNA] (PMID 32244040)
- [Dronabinol co-treated with Cannabidiol] inhibits the reaction [Lipopolysaccharides results in increased expression of CXCL10 protein] (PMID 32244040)
- [Dronabinol co-treated with Cannabidiol] inhibits the reaction [Poly I-C results in increased expression of CXCL10 protein] (PMID 32244040)
- Dronabinol inhibits the reaction [Lipopolysaccharides results in increased expression of CXCL10 mRNA] (PMID 32244040)
- Dronabinol inhibits the reaction [Lipopolysaccharides results in increased expression of CXCL10 protein] (PMID 32244040)
- Dronabinol inhibits the reaction [Poly I-C results in increased expression of CXCL10 mRNA] (PMID 32244040)
- Dronabinol inhibits the reaction [Poly I-C results in increased expression of CXCL10 protein] (PMID 32244040)
- carfilzomib promotes the reaction [[Dronabinol co-treated with Cannabidiol] results in decreased expression of CXCR4 mRNA] (PMID 27769052)
- [Dronabinol co-treated with Cannabidiol] results in decreased expression of CXCR4 mRNA (PMID 27769052)
- AM 281 inhibits the reaction [Dronabinol results in increased expression of CYP19A1 protein] (PMID 32647869)
- Dronabinol inhibits the reaction [[Medroxyprogesterone Acetate co-treated with Cyclic AMP] results in increased expression of CYP19A1 mRNA] (PMID 31953017)
- Estradiol promotes the reaction [Dronabinol results in increased expression of CYP19A1 mRNA] (PMID 32647869)
- Fulvestrant inhibits the reaction [Dronabinol results in increased expression of CYP19A1 protein] (PMID 32647869)
- MK-886 promotes the reaction [Dronabinol results in increased expression of CYP1A1 mRNA] (PMID 25291031)
- CYP2C9 polymorphism affects the susceptibility to Dronabinol (PMID 19005461)
- CYP2J2 protein results in increased metabolism of Dronabinol (PMID 29689453)
- Dronabinol inhibits the reaction [CYP2J2 protein results in increased metabolism of anandamide] (PMID 29689453)
- [Dronabinol results in decreased susceptibility to Potassium Chloride] which results in increased expression of DCAF4L1 mRNA (PMID 29691375)
- [Dronabinol co-treated with Cannabidiol] results in increased expression of DDIT3 mRNA (PMID 26504004)
- NUPR1 affects the reaction [Dronabinol results in increased expression of DDIT3 mRNA] (PMID 16616335)
- [Rimonabant co-treated with SR 144528] inhibits the reaction [Dronabinol results in increased expression of DDIT3 mRNA] (PMID 31054322)
- [Dronabinol co-treated with Cannabidiol] results in increased expression of DDIT4 mRNA (PMID 26504004)
- [Dronabinol co-treated with Cannabidiol] results in increased expression of DNAJB4 mRNA (PMID 26504004)
- [Dronabinol co-treated with Cannabidiol] results in increased expression of DNAJB9 mRNA (PMID 26504004)
- [Dronabinol results in decreased susceptibility to Potassium Chloride] which results in decreased expression of DORIP1 mRNA (PMID 29691375)
- benzyloxycarbonylleucyl-leucyl-leucine aldehyde inhibits the reaction [Dronabinol results in decreased expression of E2F1 protein] (PMID 17934890)
- [Dronabinol co-treated with Cannabidiol] results in decreased expression of EGFR mRNA (PMID 32049991)
- Pertussis Toxin inhibits the reaction [[Dronabinol co-treated with Cannabidiol] results in decreased expression of EGFR mRNA] (PMID 32049991)
- [Dronabinol co-treated with Cannabidiol] results in increased expression of EGR1 mRNA (PMID 26504004)
- Dronabinol inhibits the reaction [ERBB2 protein binds to ERBB2 protein] (PMID 30733293)
- Dronabinol results in decreased expression of and affects the phosphorylation of ERBB2 protein (PMID 30733293)
- Dronabinol results in decreased expression of and results in increased ubiquitination of ERBB2 protein (PMID 30733293)
- ERBB2 protein affects the reaction [Dronabinol results in decreased phosphorylation of MAPK1 protein] (PMID 30733293)
- ERBB2 protein affects the reaction [Dronabinol results in decreased phosphorylation of MAPK3 protein] (PMID 30733293)
- lactacystin inhibits the reaction [Dronabinol results in decreased expression of ERBB2 protein] (PMID 30733293)
- SR 144528 inhibits the reaction [Dronabinol inhibits the reaction [ERBB2 protein binds to ERBB2 protein]] (PMID 30733293)
- SR 144528 inhibits the reaction [Dronabinol results in decreased expression of and affects the phosphorylation of ERBB2 protein] (PMID 30733293)
- AM 251 affects the reaction [Dronabinol results in decreased expression of ERVFRD-1 mRNA] (PMID 26070387)
- iodopravadoline affects the reaction [Dronabinol results in decreased expression of ERVFRD-1 mRNA] (PMID 26070387)
- AM 251 inhibits the reaction [Dronabinol results in decreased expression of ERVW-1 mRNA] (PMID 26070387)
- iodopravadoline inhibits the reaction [Dronabinol results in decreased expression of ERVW-1 mRNA] (PMID 26070387)
- AM 281 inhibits the reaction [Dronabinol results in increased expression of ESR1 mRNA] (PMID 32647869)
- iodopravadoline inhibits the reaction [Dronabinol results in increased expression of ESR1 mRNA] (PMID 32647869)
- ursodoxicoltaurine inhibits the reaction [Dronabinol results in increased expression of ESRRG mRNA] (PMID 31054322)
- 2-chloro-5-nitrobenzanilide inhibits the reaction [Dronabinol results in increased expression of FA2H mRNA] (PMID 23535410)
- MK-886 inhibits the reaction [Dronabinol results in increased expression of FA2H mRNA] (PMID 23535410)
- MK-886 promotes the reaction [Dronabinol results in increased expression of FA2H mRNA] (PMID 25291031)
- FAAH polymorphism affects the susceptibility to Dronabinol (PMID 19103437, 31013550)
- Dronabinol inhibits the reaction [11-(dansylamino)undecanoic acid binds to FABP1 protein] (PMID 31110286)
- [Dronabinol results in decreased susceptibility to Potassium Chloride] which results in increased expression of FAM53C mRNA (PMID 29691375)
- [Dronabinol results in decreased susceptibility to Potassium Chloride] which results in increased expression of FASTKD5 mRNA (PMID 29691375)
- [Dronabinol co-treated with Cannabidiol] results in increased expression of FBXO32 mRNA (PMID 26504004)
- [Dronabinol results in decreased susceptibility to Potassium Chloride] which results in increased expression of FBXO33 mRNA (PMID 29691375)
- [Dronabinol results in decreased susceptibility to Potassium Chloride] which results in increased expression of FERMT3 mRNA (PMID 29691375)
- [Cannabidiol co-treated with Dronabinol] results in increased expression of FLT1 mRNA alternative form (PMID 37567336)
- ursodoxicoltaurine inhibits the reaction [Dronabinol results in increased expression of FLT1 mRNA] (PMID 31054322)
- Dronabinol inhibits the reaction [Potassium Chloride results in increased expression of FOSB mRNA] (PMID 29691375)
- [Dronabinol co-treated with Cannabidiol] results in increased expression of GADD45A mRNA (PMID 26504004)
- GATA3 affects the reaction [Dronabinol results in increased expression of OPRM1 mRNA] (PMID 16434616)
- IL4 protein mutant form inhibits the reaction [Dronabinol results in increased expression of GATA3 mRNA] (PMID 16434616)
- STAT5A affects the reaction [Dronabinol results in increased expression of GATA3 mRNA] (PMID 16434616)
- STAT6 affects the reaction [Dronabinol results in increased expression of GATA3 mRNA] (PMID 16434616)
- iodopravadoline inhibits the reaction [Dronabinol results in decreased expression of GCM1 mRNA] (PMID 26070387)
- [Dronabinol co-treated with Cannabidiol] results in increased expression of GDF15 mRNA (PMID 26504004)
- 3-(2-hydroxy-4-(1,1-dimethylheptyl)phenyl)-4-(3-hydroxypropyl)cyclohexanol inhibits the reaction [Dronabinol binds to and results in increased activity of GPR18 protein] (PMID 27429655)
- Dronabinol binds to and results in increased activity of GPR18 protein (PMID 27429655, 29963207)
- Dronabinol binds to and results in decreased activity of GPR55 protein (PMID 29963207)
- Dronabinol inhibits the reaction [lysophosphatidylinositol binds to and results in increased activity of GPR55 protein] (PMID 27429655)
- [Dronabinol results in decreased susceptibility to Potassium Chloride] which results in increased expression of GPR75 mRNA (PMID 29691375)
- Rimonabant inhibits the reaction [Dronabinol results in decreased expression of GRIA1 mRNA] (PMID 29230395)
- Cannabidiol promotes the reaction [Dronabinol results in increased expression of H2AX protein modified form] (PMID 27769052)
- Dronabinol promotes the reaction [Cannabidiol results in increased expression of H2AX protein modified form] (PMID 27769052)
- [Dronabinol co-treated with Cannabidiol] results in increased expression of HERPUD1 mRNA (PMID 26504004)
- [Dronabinol co-treated with Cannabidiol] results in increased expression of HMOX1 mRNA (PMID 26504004)
- [Dronabinol results in decreased susceptibility to Potassium Chloride] which results in decreased expression of HPS6 mRNA (PMID 29691375)
- [Dronabinol co-treated with Cannabidiol] results in increased expression of HSPA1B mRNA (PMID 26504004)
- [Rimonabant co-treated with SR 144528] inhibits the reaction [Dronabinol results in increased expression of HSPA5 mRNA] (PMID 31054322)
- ICAM1 mutant form inhibits the reaction [Dronabinol results in increased expression of TIMP1 protein] (PMID 22198381)
- AM 281 inhibits the reaction [Dronabinol inhibits the reaction [Plant Preparations results in increased activity of IDO1 protein]] (PMID 19167098)
- Dronabinol inhibits the reaction [Plant Preparations results in increased activity of IDO1 protein] (PMID 19167098)
- Dronabinol inhibits the reaction [[Plant Preparations results in increased activity of IDO1 protein] which results in increased abundance of Neopterin] (PMID 19167098)
- Dronabinol inhibits the reaction [Plant Preparations results in increased expression of IDO1 mRNA] (PMID 19167098)
- iodopravadoline inhibits the reaction [Dronabinol inhibits the reaction [Plant Preparations results in increased activity of IDO1 protein]] (PMID 19167098)
- Dronabinol analog inhibits the reaction [CpG ODN 2216 results in increased expression of IFNA protein] (PMID 30807757)
- Dronabinol inhibits the reaction [CpG ODN 2216 results in increased expression of IFNA2 mRNA] (PMID 29107001)
- [Dronabinol co-treated with Cannabidiol] inhibits the reaction [Lipopolysaccharides results in increased expression of IFNB1 protein] (PMID 32244040)
- [Dronabinol co-treated with Cannabidiol] inhibits the reaction [Poly I-C results in increased expression of IFNB1 mRNA] (PMID 32244040)
- Dronabinol inhibits the reaction [Lipopolysaccharides results in increased expression of IFNB1 protein] (PMID 32244040)
- Dronabinol inhibits the reaction [Poly I-C results in increased expression of IFNB1 mRNA] (PMID 32244040)
- Cannabidiol promotes the reaction [Dronabinol inhibits the reaction [IFNG protein results in increased expression of PSMB8 mRNA]] (PMID 27769052)
- Dronabinol affects the reaction [[Lipopolysaccharides co-treated with IFNG] results in increased secretion of TNF] (PMID 12813001)
- Dronabinol affects the reaction [Plant Preparations results in increased secretion of IFNG protein] (PMID 19167098)
- [Dronabinol co-treated with Cannabidiol] inhibits the reaction [IFNG protein results in increased expression of PSMB8 mRNA] (PMID 27769052)
- [Dronabinol co-treated with Cannabidiol] inhibits the reaction [IFNG protein results in increased expression of PSMB8 protein] (PMID 27769052)
- Dronabinol inhibits the reaction [IFNG protein results in increased expression of PSMB8 mRNA] (PMID 27769052)
- Dronabinol inhibits the reaction [[Lipopolysaccharides co-treated with IFNG] results in increased secretion of IL1B] (PMID 12813001)
- Dronabinol inhibits the reaction [Plant Preparations results in increased expression of IFNG mRNA] (PMID 19167098)
- Dronabinol promotes the reaction [Cannabidiol inhibits the reaction [IFNG results in increased expression of PSMB8 mRNA]] (PMID 27769052)
- SR 144528 inhibits the reaction [Dronabinol results in decreased expression of IFNG mRNA] (PMID 12446015)
- SR 144528 inhibits the reaction [Dronabinol results in decreased expression of IFNG protein] (PMID 12446015)
- [Dronabinol results in decreased susceptibility to Potassium Chloride] which results in decreased expression of IFT70B mRNA (PMID 29691375)
- Dronabinol analog inhibits the reaction [CpG ODN 2216 results in increased phosphorylation of IKBKG protein] (PMID 30807757)
- Dronabinol inhibits the reaction [Imiquimod results in increased expression of IL1B mRNA] (PMID 31383729)
- Dronabinol inhibits the reaction [Imiquimod results in increased secretion of IL1B protein] (PMID 31383729)
- SR 144528 inhibits the reaction [Dronabinol results in decreased expression of IL2 mRNA] (PMID 12446015)
- IL4 protein mutant form inhibits the reaction [Dronabinol results in increased expression of OPRM1 mRNA] (PMID 16434616)
- IL4 protein mutant form inhibits the reaction [Dronabinol results in increased phosphorylation of STAT6 protein] (PMID 17041005)
- iodopravadoline inhibits the reaction [Dronabinol results in increased expression of IL4 mRNA] (PMID 17041005)
- SR 144528 inhibits the reaction [Dronabinol results in increased expression of IL4 mRNA] (PMID 12446015)
- SR 144528 inhibits the reaction [Dronabinol results in increased expression of IL4 protein] (PMID 12446015)
- STAT5A affects the reaction [Dronabinol results in increased expression of IL4 mRNA] (PMID 16434616)
- SR 144528 inhibits the reaction [Dronabinol results in increased expression of IL5 mRNA] (PMID 12446015)
- Dronabinol inhibits the reaction [Interferon-alpha promotes the reaction [IL7 protein results in increased phosphorylation of STAT5A protein]] (PMID 30026298)
- Dronabinol inhibits the reaction [Interferon-alpha results in increased expression of IL7R mRNA] (PMID 30026298)
- Dronabinol inhibits the reaction [Interferon-alpha results in increased expression of IL7R protein] (PMID 30026298)
- [Dronabinol results in decreased susceptibility to Potassium Chloride] which results in decreased expression of INHBB mRNA (PMID 29691375)
- [Dronabinol co-treated with Cannabidiol] inhibits the reaction [Poly I-C affects the localization of IRF3 protein] (PMID 32244040)
- Dronabinol inhibits the reaction [Poly I-C results in increased localization of IRF3 protein] (PMID 32244040)
- Dronabinol analog inhibits the reaction [CpG ODN 2216 results in increased phosphorylation of IRF7 protein] (PMID 30807757)
- OGT protein affects the reaction [Dronabinol results in increased expression of ITGAX protein] (PMID 32272438)
- [Dronabinol results in decreased susceptibility to Potassium Chloride] which results in increased expression of JMJD6 mRNA (PMID 29691375)
- [Dronabinol results in decreased susceptibility to Potassium Chloride] which results in decreased expression of JRKL mRNA (PMID 29691375)
- Dronabinol results in increased expression of and results in increased localization of JUND protein (PMID 18454173)
- JUND mutant form inhibits the reaction [Dronabinol results in increased expression of TES mRNA] (PMID 18454173)
- JUND results in increased susceptibility to Dronabinol (PMID 18454173)
- TES mutant form inhibits the reaction [Dronabinol results in increased expression of JUND mRNA] (PMID 18454173)
- [Dronabinol co-treated with Cannabidiol] results in increased expression of KLF4 mRNA (PMID 26504004)
- [Dronabinol results in decreased susceptibility to Potassium Chloride] which results in increased expression of KLHL15 mRNA (PMID 29691375)
- [Dronabinol results in decreased susceptibility to Potassium Chloride] which results in increased expression of LATS2 mRNA (PMID 29691375)
- iodopravadoline inhibits the reaction [Dronabinol results in decreased expression of LEP mRNA] (PMID 26070387)
- [Dronabinol results in decreased susceptibility to Potassium Chloride] which results in decreased expression of LFNG mRNA (PMID 29691375)
- [Dronabinol results in decreased susceptibility to Potassium Chloride] which results in decreased expression of LIPT2 mRNA (PMID 29691375)
- [aloxistatin co-treated with pepstatin] inhibits the reaction [Dronabinol results in increased degradation of MAP1LC3B protein modified form] (PMID 27635674)
- [aloxistatin co-treated with pepstatin] inhibits the reaction [Dronabinol results in increased lipidation of MAP1LC3B protein] (PMID 27635674)
- Dronabinol results in increased expression of and affects the localization of and affects the lipidation of MAP1LC3B protein (PMID 27635674)
- Dronabinol results in increased expression of and affects the localization of and results in increased lipidation of MAP1LC3B protein (PMID 27635674)
- thermozymocidin inhibits the reaction [Dronabinol results in increased expression of and affects the localization of and affects the lipidation of MAP1LC3B protein] (PMID 27635674)
- 2-(2-amino-3-methoxyphenyl)-4H-1-benzopyran-4-one inhibits the reaction [Dronabinol results in increased phosphorylation of MAPK1 protein] (PMID 29285308)
- 2-(4-morpholinyl)-8-phenyl-4H-1-benzopyran-4-one inhibits the reaction [Dronabinol results in increased phosphorylation of MAPK1 protein] (PMID 12834810)
- AM 251 inhibits the reaction [Dronabinol results in decreased phosphorylation of and results in decreased activity of MAPK1 protein] (PMID 17583570)
- AM 251 inhibits the reaction [Dronabinol results in increased phosphorylation of MAPK1 protein] (PMID 18159069, 29285308)
- [Cannabidiol co-treated with Dronabinol] results in increased phosphorylation of MAPK1 protein (PMID 37567336)
- Dronabinol results in decreased phosphorylation of and results in decreased activity of MAPK1 protein (PMID 17583570)
- iodopravadoline inhibits the reaction [Dronabinol results in increased phosphorylation of MAPK1 protein] (PMID 18159069)
- N-((2-(hydroxyaminocarbonyl)methyl)-4-methylpentanoyl)-3-(2'-naphthyl)alanylalanine, 2-aminoethylamide inhibits the reaction [Dronabinol results in increased phosphorylation of MAPK1 protein] (PMID 29928919)
- osimertinib inhibits the reaction [Dronabinol results in increased phosphorylation of MAPK1 protein] (PMID 29928919)
- phenylalanyl-cyclo(cysteinyltyrosyl-tryptophyl-ornithyl-threonyl-penicillamine)threoninamide inhibits the reaction [Dronabinol results in increased phosphorylation of MAPK1 protein] (PMID 16434616)
- Rimonabant inhibits the reaction [Dronabinol results in increased phosphorylation of MAPK1 protein] (PMID 12834810)
- SR 144528 inhibits the reaction [Dronabinol results in decreased phosphorylation of MAPK1 protein] (PMID 30733293)
- SR 144528 inhibits the reaction [Dronabinol results in increased phosphorylation of MAPK1 protein] (PMID 12834810)
- 2-(2-amino-3-methoxyphenyl)-4H-1-benzopyran-4-one inhibits the reaction [Dronabinol results in increased phosphorylation of MAPK3 protein] (PMID 29285308)
- AM 251 inhibits the reaction [Dronabinol results in decreased phosphorylation of and results in decreased activity of MAPK3 protein] (PMID 17583570)
- AM 251 inhibits the reaction [Dronabinol results in increased phosphorylation of MAPK3 protein] (PMID 18159069, 29285308)
- [Cannabidiol co-treated with Dronabinol] results in increased phosphorylation of MAPK3 protein (PMID 37567336)
- Dronabinol results in decreased phosphorylation of and results in decreased activity of MAPK3 protein (PMID 17583570)
- iodopravadoline inhibits the reaction [Dronabinol results in increased phosphorylation of MAPK3 protein] (PMID 18159069)
- N-((2-(hydroxyaminocarbonyl)methyl)-4-methylpentanoyl)-3-(2'-naphthyl)alanylalanine, 2-aminoethylamide inhibits the reaction [Dronabinol results in increased phosphorylation of MAPK3 protein] (PMID 29928919)
- osimertinib inhibits the reaction [Dronabinol results in increased phosphorylation of MAPK3 protein] (PMID 29928919)
- phenylalanyl-cyclo(cysteinyltyrosyl-tryptophyl-ornithyl-threonyl-penicillamine)threoninamide inhibits the reaction [Dronabinol results in increased phosphorylation of MAPK3 protein] (PMID 16434616)
- Rimonabant inhibits the reaction [Dronabinol results in increased phosphorylation of MAPK3 protein] (PMID 12834810)
- SR 144528 inhibits the reaction [Dronabinol results in decreased phosphorylation of MAPK3 protein] (PMID 30733293)
- SR 144528 inhibits the reaction [Dronabinol results in increased phosphorylation of MAPK3 protein] (PMID 12834810)
- MDK inhibits the reaction [Dronabinol results in decreased phosphorylation of NUPR1 protein] (PMID 21233844)
- MDK inhibits the reaction [Dronabinol results in increased expression of NUPR1 mRNA] (PMID 21233844)
- MDK inhibits the reaction [Dronabinol results in increased expression of TRIB3 mRNA] (PMID 21233844)
- MDK results in decreased susceptibility to Dronabinol (PMID 21233844)
- [Dronabinol results in decreased susceptibility to Potassium Chloride] which results in decreased expression of MED7 mRNA (PMID 29691375)
- [Dronabinol results in decreased susceptibility to Potassium Chloride] which results in decreased expression of METTL18 mRNA (PMID 29691375)
- [Cannabidiol co-treated with Dronabinol] results in increased expression of MMP2 mRNA (PMID 37567336)
- [Cannabidiol co-treated with Dronabinol] results in increased expression of MMP9 mRNA (PMID 37567336)
- MMP9 protein inhibits the reaction [Dronabinol results in decreased expression of VIM protein] (PMID 29805589)
- N-(2-cyclohexyloxy-4-nitrophenyl)methanesulfonamide inhibits the reaction [Dronabinol results in increased expression of MMP9 mRNA] (PMID 16330497)
- [Dronabinol co-treated with Cannabidiol] results in increased expression of MT1E mRNA (PMID 26504004)
- [Dronabinol co-treated with Cannabidiol] results in increased expression of MT1F mRNA (PMID 26504004)
- [Dronabinol co-treated with Cannabidiol] results in increased expression of MT1G mRNA (PMID 26504004)
- [Dronabinol co-treated with Cannabidiol] results in increased expression of MT1H mRNA (PMID 26504004)
- [Dronabinol co-treated with Cannabidiol] results in increased expression of MT1M mRNA (PMID 26504004)
- [Dronabinol co-treated with Cannabidiol] results in increased expression of MT1X mRNA (PMID 26504004)
- [Dronabinol results in decreased susceptibility to Potassium Chloride] which results in increased expression of MURC mRNA (PMID 29691375)
- Dronabinol results in decreased phosphorylation of and results in decreased activity of MYL9 protein (PMID 29307655)
- 2-(2-amino-3-methoxyphenyl)-4H-1-benzopyran-4-one inhibits the reaction [Dronabinol results in increased expression of NGF protein] (PMID 12834810)
- 2-(4-morpholinyl)-8-phenyl-4H-1-benzopyran-4-one inhibits the reaction [Dronabinol results in increased expression of NGF protein] (PMID 12834810)
- Dronabinol inhibits the reaction [Potassium Chloride results in increased expression of NR4A1 mRNA] (PMID 29691375)
- NRG1 gene SNP affects the susceptibility to Dronabinol (PMID 20582876)
- NUPR1 affects the reaction [Dronabinol results in increased expression of TRIB3 mRNA] (PMID 16616335)
- SR 144528 inhibits the reaction [Dronabinol results in increased expression of NUPR1 mRNA] (PMID 16818650)
- thermozymocidin inhibits the reaction [Dronabinol results in increased expression of NUPR1 mRNA] (PMID 16818650)
- Dronabinol inhibits the reaction [TNF protein results in decreased expression of OCLN protein] (PMID 27641813)
- Dronabinol results in increased expression of and results in increased activity of OGT protein (PMID 32272438)
- OGT protein affects the reaction [Dronabinol results in increased expression of PTPRC protein] (PMID 32272438)
- OGT protein affects the susceptibility to Dronabinol (PMID 32272438)
- AM 251 inhibits the reaction [Dronabinol results in decreased expression of OPRL1 mRNA] (PMID 21603976)
- AM 251 inhibits the reaction [Dronabinol results in decreased expression of OPRL1 protein] (PMID 21603976)
- Cycloheximide inhibits the reaction [Dronabinol results in increased expression of OPRM1 mRNA] (PMID 16434616)
- iodopravadoline inhibits the reaction [Dronabinol results in increased expression of OPRM1 mRNA] (PMID 16434616)
- STAT5A affects the reaction [Dronabinol results in increased expression of OPRM1 mRNA] (PMID 16434616)
- STAT6 affects the reaction [Dronabinol results in increased expression of OPRM1 mRNA] (PMID 16434616)
- [Dronabinol results in decreased susceptibility to Potassium Chloride] which results in decreased expression of PARS2 mRNA (PMID 29691375)
- [Dronabinol results in decreased susceptibility to Potassium Chloride] which results in decreased expression of PGBD4 mRNA (PMID 29691375)
- [Cannabidiol co-treated with Dronabinol] results in increased expression of PGF mRNA (PMID 37567336)
- MK-886 promotes the reaction [Dronabinol results in increased expression of PPARA mRNA] (PMID 25291031)
- [RXRA co-treated with Dronabinol] results in increased expression of PPARG mRNA (PMID 16213464)
- Dronabinol inhibits the reaction [1-Methyl-4-phenylpyridinium results in decreased expression of PPARGC1A protein] (PMID 27366949)
- T 0070907 inhibits the reaction [Dronabinol inhibits the reaction [1-Methyl-4-phenylpyridinium results in decreased expression of PPARGC1A protein]] (PMID 27366949)
- [Dronabinol co-treated with Cannabidiol] results in increased expression of PPP1R15A mRNA (PMID 26504004)
- Dronabinol inhibits the reaction [[Medroxyprogesterone Acetate co-treated with Estradiol co-treated with Colforsin] results in increased expression of PRL mRNA] (PMID 31154070)
